Lisuride
organism not stated, Comparative Toxicogenomics Database, MeSH D008090

Interactions in context:
- Lisuride binds to and results in increased activity of DRD2 protein (PMID 10379793, 10683862, 3758188)
- Lisuride binds to and results in decreased activity of HTR2B protein (PMID 16614540)
